Relations of Homo sapiens OR7E125P in Comparative Toxicogenomics Database, through Pathway Commons

OR7E125P is affected by Resveratrol [PMID 23557933]; cadmium atom [PMID 24376830].